# Methohexital (USP/INN)
KEGG drug D04985

[Properties]
* Formula: C14H18N2O3
* Exact mass: 262.1317
* Mol weight: 262.30

[Efficacy]
* Anesthetic, Sedative-hypnotic

[Targets]
* GABRA1

[Pathways of the targets]
* Neuroactive ligand-receptor interaction (hsa04080)

[Interactions]
* Drug interaction

[Class]
* Neuropsychiatric agent
* DG01837  Barbiturate sedative-hypnotics
* DG02030  Anesthetics
* DG02027  General anesthetics
* DG02025  Barbiturate anesthetics

[Classification]
* Anatomical Therapeutic Chemical (ATC) classification > N NERVOUS SYSTEM > N01 ANESTHETICS > N01A ANESTHETICS, GENERAL > N01AF Barbiturates, plain > N01AF01 Methohexital
* Anatomical Therapeutic Chemical (ATC) classification > N NERVOUS SYSTEM > N05 PSYCHOLEPTICS > N05C HYPNOTICS AND SEDATIVES > N05CA Barbiturates, plain > N05CA15 Methohexital
* Drug groups > Neuropsychiatric agent > DG01837  Barbiturate sedative-hypnotics > DG00789  Methohexital
* Drug groups > Neuropsychiatric agent > DG02030  Anesthetics > DG02027  General anesthetics > DG02025  Barbiturate anesthetics > DG00789  Methohexital
* Target-based classification of drugs > Ion channels > Ligand-gated ion channels > GABA (ionotropic) > GABRA1

[Comment]
* Barbituric acid derivative
* Same as: C07844
* ATC code: N01AF01 N05CA15
* Chemical structure group: DG00789
* Product (DG00789): D00712<US>

[Cross-references]
* CAS: 151-83-7
* PubChem: 47206715
* LigandBox: D04985
* NIKKAJI: J10.986J
